N'-Hydroxymethylnorcotinine (Homo sapiens): relations recorded in HumanCyc
The pairs below are inferred automatically from reactions and complexes. Any citations are for those, not for the pair itself.

N'-Hydroxymethylnorcotinine is produced from (-)-cotinine [PMID 8079500, 10409404].